# Coagulation factor Va-Xa complex
Organism: Homo sapiens
Complex Portal accession: CPX-6221
Also called: FV-FX complex; Coagulation factor F5-F10 complex; FVa-FXa complex; Prothrombinase complex
Assembly: Heterotetramer

A serine-type endopeptidase complex of the common blood coagulation pathway. In the presence of vitamin K cleaves Arg-|-Thr and then Arg-|-Ile bonds in prothrombin (P00734) by limited proteolysis to form thrombin and contributes to factor VIIa-TF complex (CPX-2808) activation. While factor Xa is constitutively active on its own it is 300,000-fold more active when in a complex with factor Va. The coagulation pathway is terminated when fibrinogen is cleaved to fibrin which in turn polymerizes to produce a clot.

Gene Ontology: membrane (GO:0016020); calcium ion binding (GO:0005509); serine-type endopeptidase complex (GO:1905370); zymogen activation (GO:0031638); blood coagulation, common pathway (GO:0072377); serine-type endopeptidase activity (GO:0004252); proteolysis (GO:0006508)

Components:
1. the complex Coagulation factor Xa complex (CPX-6215), 1 copy
2. the complex Coagulation factor Va complex (CPX-6216), 1 copy

All protein subunits: F10, F5
Disease: Factor X deficiency [MONDO:0002247]: a coagulation disorder characterized by the partial or complete absence of factor X activity in the blood.; Factor V deficiency [MONDO:0020586]: a coagulation disorder characterized by the partial or complete absence of factor V activity in the blood.
EC: 3.4.21.6
PDB structures: 3q3k
Evidence: biological system reconstruction evidence based on inference from background scientific knowledge used in manual assertion (ECO:0005547); intact:EBI-941421
References: PMID 12524220, PMID 21345673, PMID 14982929